Candidate Homo sapiens genes, from OCR of the figure and alias matching: SMAD2, SMAD3, RHO, MTOR, ECD

Caption: Summary of the effects of inhibiting TGF-β signaling pathways on hCECs in vitro. The figure illustrates the main TGF-β signaling pathways. The names of the inhibitors are indicated inside rectangles. The pink and blue squares summarize the inhibitory effects on ECD or anti-EndMT. “+” indicates a positive effect (significantly different from the control) for both tested inhibitors of the same signaling pathway, “±” indicates that at least one of the two tested inhibitors did not show a significant difference, and “−” indicates a negative effect (significantly different from control) for both inhibitors of the same signaling pathway. Supplementary Data S1. Process of analyzing the EndMT by cell shape
Paper: Investigating the Role of TGF-β Signaling Pathways in Human Corneal Endothelial Cell Primary Culture. Inès Aouimeur, et al. Cells. 2023 Jun;12(12). PMC10297110, F5
Pathway figure: The effects of inhibiting TGFB signaling pathways on hCECs in vitro
